Ortholog: tubulin-specific chaperone B
KEGG ortholog K17262
Symbol: TBCB, CKAP1, ALF1

## Diseases
  Neurodevelopmental disorder with movement abnormalities or hypotonia (H02397)

## Functional classification
  KEGG Orthology (KO) > Brite Hierarchies > Protein families: signaling and cellular processes > Cytoskeleton proteins
  KEGG Orthology (KO) > Brite Hierarchies > Protein families: signaling and cellular processes > Exosome
  Cytoskeleton proteins > Eukaryotic cytoskeleton proteins > Microtubules > Tubulin-binding proteins > Others
  Exosome > Exosomal proteins > Exosomal proteins of haemopoietic cells  (B-cell, T-cell, DC-cell, reticulocyte, and mast cell)

## Genes in model organisms
  Homo sapiens (human): TBCB
  Mus musculus (house mouse): Tbcb
  Drosophila melanogaster (fruit fly): Tbcb
  Caenorhabditis elegans (nematode): tbcb-1
  Saccharomyces cerevisiae (budding yeast): ALF1
  Arabidopsis thaliana (thale cress): EMB2804
  Rattus norvegicus (rat): Tbcb
  Danio rerio (zebrafish): tbcb
  Schizosaccharomyces pombe (fission yeast): alp11
  Oryza sativa japonica (Japanese rice): 4337511

## References
  Vadlamudi RK et al. p21-activated kinase 1 regulates microtubule dynamics by phosphorylating tubulin cofactor B. Mol Cell Biol 25:3726-36 (2005) doi:10.1128/MCB.25.9.3726-3736.2005
  Radcliffe PA et al. Functional dissection and hierarchy of tubulin-folding cofactor homologues in fission yeast. Mol Biol Cell 10:2987-3001 (1999) doi:10.1091/mbc.10.9.2987
